Schematic model depicting the subcellular localization of ZO-2, CD1, and GSK-3B during the cell cycle
Zona Occludens-2 Inhibits Cyclin D1 Expression and Cell Proliferation and Exhibits Changes in Localization along the Cell Cycle. Rocio Tapia, et al. Mol Biol Cell. 2009 Feb 1;20(3):1102-1117. PMC2633389, F12

Schematic model depicting the subcellular localization of ZO-2, CD1, and GSK-3β during the cell cycle. At the early stages of G1, CD1 enters the nucleus and initiates cell cycle progression toward the S phase. At the later stages of G1, ZO-2 is imported into the nucleus. GSK-3β enters the nucleus at the S phase, and ZO-2 decreases the inhibitory phosphorylation of GSK-3β at Ser9 by a yet unknown pathway. Activated GSK-3β phosphorylates cyclin D1 at Thr286, triggering CD1 nuclear export, ubiquitination, and degradation by the 26S proteasome. At mitosis, ZO-2 leaves the nucleus and is speculatively recruited to the emerging cell borders of the dividing cells. Time indicated in purple corresponds to time after nocodazole washout, whereas time indicated in brown represents time after mimosine washout.
